Enzyme: USP36
Organism: Homo sapiens
Modification: deubiquitination
Protein name: Ubiquitin carboxyl-terminal hydrolase 36

Substrates and sites (the sources may list a subunit or partner of the modifying enzyme):
- EZH2: Lys222 [SIGNOR; PMID 31434700]